Capsaicin (JAN/USP)
KEGG drug D00250
Also called: Zostrix (TN)

Properties
  Formula: C18H27NO3
  Exact mass: 305.1991
  Mol weight: 305.41

Efficacy
  Analgesic (topical), Transient receptor potential (TRP) channel agonist

Targets
  TRPV1

Pathways of the targets
  Neuroactive ligand-receptor interaction (hsa04080)

Class
  Neuropsychiatric agent
  DG02030  Anesthetics
  DG01675  Local anesthetic

Classification
  Anatomical Therapeutic Chemical (ATC) classification > M MUSCULO-SKELETAL SYSTEM > M02 TOPICAL PRODUCTS FOR JOINT AND MUSCULAR PAIN > M02A TOPICAL PRODUCTS FOR JOINT AND MUSCULAR PAIN > M02AB Capsaicin and similar agents > M02AB01 Capsaicin
  Anatomical Therapeutic Chemical (ATC) classification > N NERVOUS SYSTEM > N01 ANESTHETICS > N01B ANESTHETICS, LOCAL > N01BX Other local anesthetics > N01BX04 Capsaicin
  Risk category of Japanese OTC drugs > Third-class OTC drugs > Inorganic and organic chemicals > Capsaicin
  Drug groups > Neuropsychiatric agent > DG02030  Anesthetics > DG01675  Local anesthetic
  Target-based classification of drugs > Ion channels > Voltage-gated ion channels > Transient receptor potential channels > TRPV1
  New drug approvals in the USA [br08319.html] > New molecular entities and new therapeutic biological products
  New drug approvals in Europe [br08329.html] > European public assessment reports (EPAR) authorised medicine
  New drug approvals in the USA, Europe and Japan [br08328.html] > Approval dates by FDA, EMA and PMDA

Comment
  Antineuralgic, specific pain syndromes, topical
  Same as: C06866
  ATC code: M02AB01 N01BX04
  Product: D00250<US>

Cross-references
  CAS: 404-86-4
  PubChem: 7847316
  ChEBI: 3374
  PDB-CCD: 4DY[PDBj]
  LigandBox: D00250
  J-GLOBAL: J1.529F
